Pathway: tetrahydrofolate interconversion
Organism: Caulobacter vibrioides (strain NA1000 / CB15N) (Caulobacter crescentus)

Class: One-carbon metabolism

Member: Bifunctional protein FolD, gene folD (CCNA_01275), UniProt B8H4A3, EC 1.5.1.5, 3.5.4.9
  (6R)-5,10-methylene-5,6,7,8-tetrahydrofolate + NADP(+) = (6R)-5,10-methenyltetrahydrofolate + NADPH [RHEA:22812]
  (6R)-5,10-methenyltetrahydrofolate + H2O = (6R)-10-formyltetrahydrofolate + H(+) [RHEA:23700]
  Evidence for the pathway: by sequence model
